alpha-N-acetylgalactosaminide alpha-2,6-sialyltransferase
EC 2.4.3.3
Class: Transferases > Glycosyltransferases > Sialyltransferases
Systematic name: CMP-N-acetylneuraminate:glycano-1,3-(N-acetyl-alpha-D-galactosaminyl)-glycoprotein alpha-2,6-N-acetylneuraminyltransferase

[Reaction]
  CMP-N-acetylneuraminate + glycano-(1->3)-(N-acetyl-alpha-D-galactosaminyl)-glycoprotein = CMP + glycano-[(2->6)-alpha-N-acetylneuraminyl]-(N-acetyl-D-galactosaminyl)-glycoprotein

[Reactions in KEGG]
  CMP-N-acetylneuraminate + Tn antigen <=> CMP + Sialyl-Tn antigen (R05911)
  CMP-N-acetylneuraminate + Sialyl T antigen <=> CMP + G00027 (R05914)
  CMP-N-acetylneuraminate + G04854 <=> CMP + G04461 (R06273)
  CMP-N-acetylneuraminate + Thomsen-Friedenreich antigen <=> CMP + G10794 (R12704)

[Substrates]
  CMP-N-acetylneuraminate; glycano-(1->3)-(N-acetyl-alpha-D-galactosaminyl)-glycoprotein

[Products]
  CMP; glycano-[(2->6)-alpha-N-acetylneuraminyl]-(N-acetyl-D-galactosaminyl)-glycoprotein

[Pathways]
  Mucin type O-glycan biosynthesis (map00512)
  Metabolic pathways (map01100)

[Comment]
  N-acetyl-alpha-D-galactosamine linked to threonine or serine is also an acceptor, when substituted at the 3-position.

[Orthologs]
  alpha-N-acetylgalactosaminide alpha-2,6-sialyltransferase (sialyltransferase 7A) (ST6GALNAC1, K03479): human ST6GALNAC1
  alpha-N-acetylgalactosaminide alpha-2,6-sialyltransferase (sialyltransferase 7B) (ST6GALNAC2, K06616): human ST6GALNAC2

[History]
  EC 2.4.3.3 created 1984 as EC 2.4.99.3, modified 1986, transferred 2022 to EC 2.4.3.3

[References]
  Sadler JE et al. Purification to homogeneity and enzymatic characterization of an alpha-N-acetylgalactosaminide alpha 2 leads to 6 sialyltransferase from porcine submaxillary glands. J Biol Chem 254:5934-41 (1979) PMID:447688
